A KEGG BRITE hierarchy

Agents for nervous and sensory systems
01 Cold remedy (oral use)
  D00109 Aspirin (JP19/USP)
  D05181 Aspirin aluminum (JP19)
  D00217 Acetaminophen (JP19/USP)
  D01380 Isopropylantipyrine (JP19)
  D00126 Ibuprofen (JP19/USP/INN)
  D01466 Ethenzamide (JP19/INN)
  D01811 Salicylamide (JAN/USP/INN)
  D06721 Oriental bezoar (JP19)
  D06739 Peony root (JP19)
  D09145 Earthworm (Non-JPS)
  D06791 Ephedra herb (JP19)
  D06698 Kakkonto extract (JP19)
  D06947 Keishito
  D06954 Kososan
  D06964 Saikokeishito extract (JP19)
  D06987 Shoseiryuto extract (JP19)
  D00668 Dexchlorpheniramine maleate (USP)
  D02109 dl-Methylephedrine hydrochloride (JP19)
  D00666 Clemastine fumarate (JP19/USP)
  D00665 Chlorpheniramine maleate (JP19/USP)
  D00669 Diphenhydramine hydrochloride (JP19/USP)
  D01324 Mequitazine (JP19/INN)
  D06693 Pueraria root (JP19)
  D04365 Glycyrrhiza (JP19)
  D06703 Platycodon root (JP19)
  D06812 Platycodon fluidextract (JP19)
  D09140 Lonicera flower (Non-JPS)
  D05431 Mentha herb (JP19)
02 Cold remedy (external use)
  D00098 Camphor (USP)
  D04154 Fennel oil (JP19/NF)
  D06689 Phellodendron bark (JP19)
03 Antipyretic analgesic agents
  D00109 Aspirin (JP19/USP)
  D05181 Aspirin aluminum (JP19)
  D00217 Acetaminophen (JP19/USP)
  D01513 Alminoprofen (JP19/INN)
  D01380 Isopropylantipyrine (JP19)
  D00126 Ibuprofen (JP19/USP/INN)
  D10449 Ibuprofen and scopolamine butylbromide
  D01466 Ethenzamide (JP19/INN)
  D06727 Bupleurum root (JP19)
  D01811 Salicylamide (JAN/USP/INN)
  D01709 Loxoprofen sodium hydrate (JP19)
  D06712 Cinnamon bark (JP19)
  D06739 Peony root (JP19)
  D09145 Earthworm (Non-JPS)
  D06784 Processed aconite root (JP19)
  D06785 Sinomenium stem (JP19)
  D06788 Moutan bark (JP19)
  D06791 Ephedra herb (JP19)
  D07001 Sokeikakketsuto
04 Sedative hypnotic agents
  D00669 Diphenhydramine hydrochloride (JP19/USP)
  D01391 Bromovalerylurea (JP19)
  D06699 Japanese valerian (JP19)
  D06762 Uncaria hook (JP19)
  D06768 Japanese angelica root (JP19)
  D07573 Passiflora extact
  D09203 Valerian rhizome
  D10052 Yokukansankashakuyakuoren
05 Alertness drug
  D01453 Caffeine hydrate (JP19)
  D07603 Caffeine citrate (USP)
  D00528 Caffeine (USP)
06 Antivertigo drugs (incl. motion/morning sickness remedies)
  D00668 Dexchlorpheniramine maleate (USP)
  D01317 Meclizine hydrochloride (JAN/USP)
  D00665 Chlorpheniramine maleate (JP19/USP)
  D01318 Diphenidol hydrochloride (USAN)
  D00669 Diphenhydramine hydrochloride (JP19/USP)
  D02419 Diphenhydramine salicylate (JAN)
  D04261 Diphenhydramine salicylate and diprophylline
  D00520 Dimenhydrinate (JP19/USP/INN)
  D02071 Scopolamine hydrobromide (USP)
  D01242 Promethazine teoclate (JAN/INN)
  D01391 Bromovalerylurea (JP19)
  D01174 Pheniramine maleate (JAN/USP)
  D06988 Shohangekabukuryoto
  D06778 Pinellia tuber (JP19)
07 Tranquilizers for children
  D06721 Oriental bezoar (JP19)
  D09143 Musk
  D10234 Agarwood (Non-JPS)
08 Other drugs for nervous and sensory organs
  D00771 Chlorzoxazone (JAN/USP/INN)
  D04078 Chondroitin sulfate sodium (JAN)
  D00402 Methocarbamol (JAN/USP/INN)
  D06698 Kakkonto extract (JP19)
  D07001 Sokeikakketsuto

Agents for digestive organs
09 Histamine H2 receptor blocker containing drugs
  D00295 Cimetidine (JP19/USP/INN)
  D00440 Nizatidine (JP19/USP/INN)
  D00318 Famotidine (JP19/USP/INN)
  D00673 Ranitidine hydrochloride (JP19/USP)
  D01467 Roxatidine acetate hydrochloride (JP19/USAN)
10 Antacids
  D00731 Magnesium hydroxide (JAN/USP)
  ------ Aluminum magnesium hydroxide
  D01203 Sodium bicarbonate (JP19/USP)
  D00932 Calcium carbonate (USP)
  D03238 Hydrotalcite (JAN/INN)
  D02706 Sodium gualenate hydrate (JAN)
  D02033 Aldioxa (JP19/USAN/INN)
  D00446 Sucralfate (USP/INN)
  D02266 Cetraxate hydrochloride (JP19/USAN)
  D01956 Sofalcone (JAN)
  ------ Potassium copper chlorophyllin
  D06465 Chlorophyllin copper complex sodium (USP)
11 Stomachics
  D00734 Ursodiol (USP)
  D03273 Carnitine chloride (JAN)
  D01827 Teprenone (JP19/INN)
  D06681 Aloe (JP19/USP)
  D06683 Fennel (JP19)
  D06695 Termeric (JP19)
  D06688 Scutellaria root (JP19)
  D06689 Phellodendron bark (JP19)
  D00092 Coptis rhizome (JP19)
  D06692 Zedoary (JP19)
  D04380 Dried yeast (JP19)
  D06712 Cinnamon bark (JP19)
  D06713 Cinnamon oil (JP19)
  D06716 Gentian (JP19)
  D04360 Geranium herb (JP19)
  D04383 Condurango fluidextract (JP19)
  D06744 Ginger (JP19)
  D04385 Swertia herb (JP19)
  D06752 Atractylodes lancea rhizome (JP19)
  D06760 Panax rhizome (JP19)
  D03570 Clove (JP19)
  D05431 Mentha herb (JP19)
  D06873 Nux vomica extract (JP19)
  D06797 Bear bile (JP19)
  D06800 Japanese gentian (JP19)
12 Intestinal regulators
  D04417 Mallotus bark (JP19)
  D06714 Cassia seed (JP19)
  D04360 Geranium herb (JP19)
  ------ Active Lactobacillus
  D04345 Antibiotics-resistant lactic acid bacteriae
  D04346 Bifidobacterium
  D04352 Spore forming lactic acid bacteria
  D04347 Clostridium butyricum
  D04349 Lactomin (JAN)
13 Digestives
  D08705 Digestive enzyme derived from aspergillus
  C10106 Morusin
  D00734 Ursodiol (USP)
  D06797 Bear bile (JP19)
  ------ Bovine bile
  ------ Bile powder
14 Two or more combinations from antacids, stomachics, digestives, and intestinal regulators
  D00734 Ursodiol (USP)
  D03273 Carnitine chloride (JAN)
  D01167 Magnesium oxide (JP19/USP)
  D03242 Magnesium aluminometasilicate (JP19/NF)
  D04417 Mallotus bark (JP19)
  D06681 Aloe (JP19/USP)
  D06688 Scutellaria root (JP19)
  D06689 Phellodendron bark (JP19)
  D00092 Coptis rhizome (JP19)
  D04360 Geranium herb (JP19)
  D06790 Oyster shell (JP19)
  D04062 Scopolia extract (JP19)
15 Stomach pain and cramp relievers
  D00552 Benzocaine (USP/INN)
  D01152 Oxethazaine (JP19/USAN)
  D00717 Dicyclomine hydrochloride (JAN/USP)
  D02071 Scopolamine hydrobromide (USP)
  D01875 Tiquizium bromide (JAN/INN)
  D02218 Papaverine hydrochloride (JP19/USP)
  D01451 Scopolamine butylbromide (JP19)
  D01315 Methylbenactyzium bromide (JP19/INN)
  D04062 Scopolia extract (JP19)
16 Antidiarrheals
  D01642 Bismuth subnitrate (JP19/USP)
  D01398 Bismuth subgallate (JP19/USP)
  D03339 Albumin tannate (JP19)
  D03258 Berberine tannate (JP19)
  D01250 Berberine chloride hydrate (JP19)
  D00729 Loperamide hydrochloride (JAN/USP)
  D03318 Wood creosote (JP19)
  D03251 Charcoal, activated (USP)
  D04347 Clostridium butyricum
  D04349 Lactomin (JAN)
  D06679 Gambir (JP19)
  D04360 Geranium herb (JP19)
  D04385 Swertia herb (JP19)
  D03570 Clove (JP19)
17 Cathartics
  D03417 Casanthranol (JAN/USP)
  D03418 Aromatic castor oil (JP19)
  D01732 Anhydous sodium sulfate (JP19)
  D01167 Magnesium oxide (JP19/USP)
  D00305 Docusate sodium (USP)
  D00731 Magnesium hydroxide (JAN/USP)
  D02171 Sennosides (USP)
  D01612 Sodium picosulfate hydrate (JP19)
  D00245 Bisacodyl (JP19/USP/INN)
  D01108 Magnesium sulfate (USP)
  D06681 Aloe (JP19/USP)
  D04396 Cascara sagrada (USP)
  D01032 Agar (JP19/NF)
  D06720 Magnolia bark (JP19)
  D06742 Houttuynia herb (JP19)
  D06751 Senna leaf (JP19)
  D09549 Senna pods (Non-JPS)
  D06756 Rhubarb (JP19)
  D12021 Psylla
  D04960 Malt extract (JAN)
18 Enema
  D00028 Glycerin (JP19/USP)
  D00245 Bisacodyl (JP19/USP/INN)
19 Antiparasitics
  D00154 Santonin (JP19)
  D00489 Pyrvinium pamoate (JAN/USP)
  D06792 Digenea (JP19)
20 Other drugs for digestive organs
  D01500 Trimebutine maleate (JP19)

Agents for circulatory system and blood
21 Cardiotonics (Senso containing drugs)
  D01065 Ubidecarenone (JP19/INN)
  D06721 Oriental bezoar (JP19)
  D09143 Musk
  D06750 Toad venom (JP19)
22 Blood vessel reinforcing drugs
  D00190 Rutin hydrate (JAN)
  D06730 Smilax rhizome (JP19)
  D06748 Cnidium rhizome (JP19)
23 Arteriosclerosis drugs (incl. linoleate and lecithin based drugs)
  D04269 Soysterol (JAN)
  D01234 Pantethine (JP19)
  D05783 Safflower oil (USP)
  D04267 Polyenephosphatidyl choline (JAN)
  D01913 Riboflavin butyrate (JP19)
24 Anemia drugs
  D00166 Cyanocobalamin (JP19/USP/INN)
  D06768 Japanese angelica root (JP19)
  D01194 Ferrous fumarate (JAN/USP)
  D00070 Folic acid (JP19/USP/INN)
  D04946 Ferric pyrophosphate, soluble (JAN)
25 Other drugs for circulatory system and blood
  D00227 Aminophylline (USP/INN)
  D01892 Icosapent ethyl (USAN)
  D06691 Prunella spike (JP19)
  D06705 Catalpa fruit (JP19)
  D06730 Smilax rhizome (JP19)
  D06753 Mulberry bark (JP19)
  D06783 Poria sclerotium (JP19)
  D06794 Akebia stem (JP19)
  D05705 Rauwolfia serpentina (USP)

Agents for respiratory organs
26 Antitussives and expectorants
  D01559 Ethyl L-cysteine hydrochloride (JP19)
  D00175 L-Carbocisteine (JP19)
  D01778 Bromhexine hydrochloride (JP19/USAN)
  D03332 Lysozyme hydrochloride (JP19)
  D06747 Senega (JP19)
  D03868 Ipecac (JP19/USP)
  D06775 Ophiopogon tuber (JP19)
  D02109 dl-Methylephedrine hydrochloride (JP19)
  D02101 Codeine phosphate (USP)
  D01481 Dihydrocodeine phosphate (JP19)
  D00691 Dyphylline (USP)
  D01506 Dimemorfan phosphate (JP19)
  D00371 Theophylline (JP19)
  D00848 Dextromethorphan hydrobromide (USP)
  ------ Dextromethorphan phenolphthalinate
  D05037 Trimetoquinol hydrochloride hydrate (JP19)
  D01978 Trimetoquinol hydrochloride
  D01036 Noscapine (JP19/USP/INN)
  D01635 Methoxyphenamine hydrochloride (JAN)
  D04365 Glycyrrhiza (JP19)
  D06811 Glycyrrhiza extract (JP19)
  D06791 Ephedra herb (JP19)
  D02023 Tipepidine citrate (JAN)
  D00337 Guaifenesin (JP19/USP/INN)
  D01495 Tipepidine hibenzate (JP19)
  D06896 Trichosanthes seed (Non-JPS)
  D06703 Platycodon root (JP19)
  D06812 Platycodon fluidextract (JP19)
  D04331 Apricot kernel water (JP19)
  D06741 Plantago herb (JP19)
  D04333 Plantago herb extract
  D09228 Nandina fruit (Non-JPS)
  D06778 Pinellia tuber (JP19)
27 Gargles
  C11273 Acriflavine
  D02706 Sodium gualenate hydrate (JAN)
  D00858 Chlorhexidine gluconate (JP19/USP)
  D01087 Methyl salicylate (JP19/NF)
  D01062 Cetylpyridinium chloride (USP)
  D00863 Povidone-iodine (JP19/USP)
  ------ Lauryl aminoethyl sodium glycinate
  D08948 Myrrh (USP)
28 Other drugs for respiratory organs

Agents for urogenital organs and anus
29 Hemorrhoid drugs for internal use
  D01735 Tocopherol acetate (JP19)
  D08825 Hemolingual
  D06788 Moutan bark (JP19)
30 Hemorrhoid drugs for external use
  D00552 Benzocaine (USP/INN)
  D00121 Allantoin (JAN/USP)
  D02708 Alcloxa (JAN/USAN/INN)
  D00733 Dibucaine (USP)
  D02220 Dibucaine hydrochloride (JP19/USP)
  D00358 Lidocaine (JP19/USP/INN)
  D02086 Lidocaine hydrochloride (JAN/USP)
  D04709 Scopolia extract and tannic acid (JP19)
  D02109 dl-Methylephedrine hydrochloride (JP19)
  D00665 Chlorpheniramine maleate (JP19/USP)
  D00156 Glycyrrhetinic acid (JAN)
  D01642 Bismuth subnitrate (JP19/USP)
  D01037 1,4-Dimethyl-7-isopropylazulene (JAN)
  D00165 Hydrocortisone acetate (JP19/USP)
  D00980 Prednisolone acetate (JP19/USP/INN)
  D00740 Procaine hydrochloride (JP19/USP)
  D08738 Rosskastanien extract
31 Other drugs for urogenital organs and anus
  D06671 Yohimbine hydrochloride (USP)
  D00075 Testosterone (JAN/USP)
  D00718 Flavoxate hydrochloride (JP19/USP)
  D00408 Methyltestosterone (JP19/USP/INN)
  D06684 Bearberry leaf (JP19)
  D07031 Hachimijiogan extract (JP19)

Nourishing tonics and health supplements
32 Vitamin A based drugs
  D06543 Vitamin A (USP)
  D00069 Vitamin A oil (JP19)
  D00164 Retinol palmitate (JP19)
33 Vitamin D based drugs
  D00188 Cholecalciferol (JP19/USP)
34 Vitamin E based drugs
  C02477 alpha-Tocopherol
  D02332 Tocopherol (JP19)
  D01406 Tocopherol calcium succinate (JP19)
  D01735 Tocopherol acetate (JP19)
  D01530 Tocopherol nicotinate (JP19)
35 Vitamin B1 based drugs
  D01184 Octotiamine (JAN/INN)
  D03292 Cetotiamine hydrochloride hydrate (JP19)
  D03299 Thiamine disulfide (JAN)
  D03277 Thiamine mononitrate (USP)
  D01284 Bisbentiamine (JAN/INN)
  D03319 Fursultiamine (JAN/INN)
  D03321 Fursultiamine hydrochloride (JP19)
  D01255 Benfotiamine (JAN/INN)
36 Vitamin B2 based drugs
  D02011 Flavin adenine dinucleotide sodium (JP19)
  D00050 Riboflavin (JP19/USP/INN)
  D01913 Riboflavin butyrate (JP19)
  D01622 Riboflavin sodium phosphate (JP19)
37 Vitamin B6 based drugs
  D00006 Pyridoxal phosphate hydrate (JP19)
  D02179 Pyridoxine hydrochloride (JP19/USP)
38 Vitamin C based drugs
  D00018 Ascorbic acid (JP19/USP/INN)
  D02293 Calcium ascorbate (USP)
  D01136 Tranexamic acid (JP19/USP/INN)
39 Vitamin AD based drugs
  D06543 Vitamin A (USP)
  D00069 Vitamin A oil (JP19)
  D00187 Ergocalciferol (JP19/USP)
40 Vitamin B2B6 based drugs
  D00050 Riboflavin (JP19/USP/INN)
  D01622 Riboflavin sodium phosphate (JP19)
  D01913 Riboflavin butyrate (JP19)
  D02011 Flavin adenine dinucleotide sodium (JP19)
  D00006 Pyridoxal phosphate hydrate (JP19)
41 Vitamin EC based drugs
  D01406 Tocopherol calcium succinate (JP19)
  D01735 Tocopherol acetate (JP19)
  D08612 Tocopherol succinate
  D00018 Ascorbic acid (JP19/USP/INN)
42 Vitamin B1B6B12 based drugs
  D01184 Octotiamine (JAN/INN)
  D03299 Thiamine disulfide (JAN)
  D03277 Thiamine mononitrate (USP)
  D01284 Bisbentiamine (JAN/INN)
  D03319 Fursultiamine (JAN/INN)
  D03321 Fursultiamine hydrochloride (JP19)
  D01255 Benfotiamine (JAN/INN)
  D00006 Pyridoxal phosphate hydrate (JP19)
  D02179 Pyridoxine hydrochloride (JP19/USP)
  D00166 Cyanocobalamin (JP19/USP/INN)
  D03246 Mecobalamin (JP19/USAN)
43 Vitamin containing supplements
  D06543 Vitamin A (USP)
  D00069 Vitamin A oil (JP19)
  D00164 Retinol palmitate (JP19)
  D03299 Thiamine disulfide (JAN)
  D02094 Thiamine hydrochloride (USP)
  D03277 Thiamine mononitrate (USP)
  D01284 Bisbentiamine (JAN/INN)
  D03321 Fursultiamine hydrochloride (JP19)
  D01255 Benfotiamine (JAN/INN)
  D00050 Riboflavin (JP19/USP/INN)
  D01622 Riboflavin sodium phosphate (JP19)
  D02179 Pyridoxine hydrochloride (JP19/USP)
  D00166 Cyanocobalamin (JP19/USP/INN)
  D00018 Ascorbic acid (JP19/USP/INN)
  D01735 Tocopherol acetate (JP19)
  D04948 Potassium L-aspartate (JAN)
  D01126 Arginine hydrochloride (USP)
  D07692 Choline orotate
  D03273 Carnitine chloride (JAN)
  D00086 Thioctic acid (JAN)
  D00190 Rutin hydrate (JAN)
  D06687 Astragalus root (JP19)
  D06721 Oriental bezoar (JP19)
44 Calcium based drugs
  D01598 Calcium L-aspartate hydrate (JAN)
  C00076 Calcium
  D00935 Calcium gluconate (USP)
  D05463 Calcium gluconate hydrate (JP19)
  D00932 Calcium carbonate (USP)
  D00936 Calcium lactate (USP)
  D02254 Calcium lactate hydrate (JP19)
  D03302 Anhydrous diabasic calcium phosphate (JP19)
  D06437 Anhydrous dibasic calcium phosphate (JP19)
  D06790 Oyster shell (JP19)
  D00937 Calcium phosphate, dihydrate, dibasic (USP)
45 Protein and amino acid based drugs
  D00026 L-Cysteine (JP19)
  D02293 Calcium ascorbate (USP)
  D01082 Calcium pantothenate (JP19/USP/INN)
46 Crude drugs
  D06808 Epimedium herb (JP19)
  D06687 Astragalus root (JP19)
  D09164 Male seal sex organ
  D06697 Polygonum root (JP19)
  D04380 Dried yeast (JP19)
  D06718 Red ginseng (JP19)
  D06724 Schisandra fruit (JP19)
  D06736 Rehmannia root (JP19)
  D06815 Eleutherococcus senticosus rhizome (JP19)
  D09172 Morinda root
  D06776 Honey (JP19)
  D06800 Japanese gentian (JP19)
  D11951 Antler velvet (Non-JPS)
47 Medicinal wine
  D06772 Ginseng (JP19)
  D04961 Wine (JP19)
48 Other nourishing tonics and health supplements
  D04078 Chondroitin sulfate sodium (JAN)
  D00408 Methyltestosterone (JP19/USP/INN)

Drugs for women
49 Drugs for women's health
  D06695 Termeric (JP19)
  D06717 Safflower (JP19)
  D06719 Cyperus rhizome (JP19)
  D01030 Saffron (JP19)
  D06739 Peony root (JP19)
  D06748 Cnidium rhizome (JP19)
  D10748 Chaste berry extract
  D06768 Japanese angelica root (JP19)
50 Contraceptives
  D01746 Menfegol (JAN/INN)
51 Other drugs for women
  D01480 Isoconazole nitrate (JAN)
  D00105 Estradiol (JAN/USP/INN)
  D00554 Ethinyl estradiol (USP)
  D00885 Oxiconazole nitrate (JAN/USAN)
  D00282 Clotrimazole (JP19/USP/INN)
  D01620 Neticonazole hydrochloride (JAN)
  D00718 Flavoxate hydrochloride (JP19/USP)
  D00882 Miconazole nitrate (JP19/USP)
  ------ Placenta liquid
  D09249 Taraxacum root
  D09754 Royal jelly (JP19)

Allergic agents
52 Antihistamine based drugs
  D00668 Dexchlorpheniramine maleate (USP)
  D00659 Azelastine hydrochloride (JP19/USP)
  D02249 Emedastine difumarate (JP19/USP)
  D00665 Chlorpheniramine maleate (JP19/USP)
  D00669 Diphenhydramine hydrochloride (JP19/USP)
  D02419 Diphenhydramine salicylate (JAN)
  D01324 Mequitazine (JP19/INN)
53 Other allergic agents
  D00659 Azelastine hydrochloride (JP19/USP)
  D05463 Calcium gluconate hydrate (JP19)

Agents for integumentary system
54 Disinfectants (incl. special bandages)
  D01248 Acrinol hydrate (JP19)
  D05347 Acrinol and zinc oxide oil (JP19)
  D00137 Isopropyl alcohol (USP)
  C14741 4-Isopropyl-3-methylphenol
  D06542 Ethanol (JP19)
  D00008 Hydrogen peroxide (USP)
  D04470 Dilute iodine tincture (JP19)
  D01345 Chlorhexidine hydrochloride (JP19/USP)
  D00858 Chlorhexidine gluconate (JP19/USP)
  D04855 Ethanol for disinfection (JP19)
  D00587 Sulfadiazine (JAN/USP/INN)
  D01062 Cetylpyridinium chloride (USP)
  D02164 Cetrimide (JAN)
  D06223 Triclocarban (USP/INN)
  D00857 Benzalkonium chloride (JP19/NF/INN)
  D01140 Benzethonium chloride (JP19/USP/INN)
  D00863 Povidone-iodine (JP19/USP)
  D00861 Mercurochrome (JAN)
  D00068 Alcohol (USP)
  D00108 Iodine (JP19/USP)
  D03586 Pyroxylin (JP19/USP/INN)
55 Chilblain and chap remedies
  D00028 Glycerin (JP19/USP)
  D04809 Glycerin and potash solution (JP19)
  D03314 Sesame oil (JP19/NF)
  D05304 Petrolatum, white (USP)
  D02112 Heparin sodium (JP19/USP/INN)
  D04799 Heparinoid (JAN)
  D00121 Allantoin (JAN/USP)
  D01735 Tocopherol acetate (JP19)
  D06681 Aloe (JP19/USP)
56 Purulent skin remedies
  D00098 Camphor (USP)
  D01248 Acrinol hydrate (JP19)
  D00024 Sulfur, precipitated (USP)
  D01122 Ibuprofen piconol (JP19/USAN)
  C14741 4-Isopropyl-3-methylphenol
  D06542 Ethanol (JP19)
  D01596 Oxytetracycline hydrochloride (JP19/USP)
  D00104 Chloramphenicol (JP19/USP/INN)
  D00858 Chlorhexidine gluconate (JP19/USP)
  D02138 Colistin sulfate (JP19/USP)
  D00097 Salicylic acid (JP19/USP)
  D01170 Zinc oxide (JP19/USP)
  D01526 Sulfisomidine (JAN)
  D00587 Sulfadiazine (JAN/USP/INN)
  D02122 Tetracycline hydrochloride (JP19/USP)
  D00290 Demeclocycline hydrochloride (USP)
  D00128 Bacitracin (JP19/USP/INN)
  D04795 Fradiomycin sulfate and fluocinolone acetonide
  D01825 Fluocinolone acetonide (JP19/USP/INN)
  D01357 Betamethasone valerate (JP19/USP)
  D04815 Homosulfamine
  D01046 Gentian violet (USP)
  D07029 Hainosankyuto
57 Analgesic, antipruritic, astringent, and anti-inflammatory remedies (incl. gel patches)
  D06392 d-Camphor (JP19)
  D00098 Camphor (USP)
  D01248 Acrinol hydrate (JP19)
  D00552 Benzocaine (USP/INN)
  D00121 Allantoin (JAN/USP)
  D02708 Alcloxa (JAN/USAN/INN)
  D04594 Ammonia water (JP19)
  D00141 Indomethacin (USP)
  D01823 Ufenamate (JAN/INN)
  D00132 Ketoprofen (JP19/USP/INN)
  D01557 Glycol salicylate (JAN)
  D01087 Methyl salicylate (JP19/NF)
  D02220 Dibucaine hydrochloride (JP19/USP)
  D00904 Diclofenac sodium (JP19/USP)
  D08282 Nonivamide (INN)
  D00127 Piroxicam (JP19/USP/INN)
  D01675 Felbinac (JP19/USAN/INN)
  D01271 Bufexamac (JAN/INN)
  D00358 Lidocaine (JP19/USP/INN)
  D02086 Lidocaine hydrochloride (JAN/USP)
  D06710 Sophora root (JP19)
  D06768 Japanese angelica root (JP19)
  D06455 Capsicum tincture (JP19)
  D06461 Mentha oil (JP19)
  D01381 Crotamiton (JAN/USP/INN)
  D03284 Calamine (JAN/USP)
  D01170 Zinc oxide (JP19/USP)
  D04798 Zinc oxide oil (JP19)
  D04849 dl-Menthol (JP19)
  D00064 l-Menthol (JP19)
  D07398 Chlorphenamine (INN)
  D00665 Chlorpheniramine maleate (JP19/USP)
  D02264 Dipotassium glycyrrhizinate (JAN)
  D00156 Glycyrrhetinic acid (JAN)
  D00973 Cortisone acetate (JP19/USP)
  D00300 Diphenhydramine (JP19/INN)
  D00669 Diphenhydramine hydrochloride (JP19/USP)
  D03360 Diphenhydramine laurylsulfate (JAN)
  D02220 Dibucaine hydrochloride (JP19/USP)
  D00292 Dexamethasone (JP19/USP/INN)
  D02174 Dexamethasone acetate (JAN/USP)
  D01419 Benzyl nicotinate (JAN)
  D00088 Hydrocortisone (JP19/USP/INN)
  D00165 Hydrocortisone acetate (JP19/USP)
  D01619 Hydrocortisone butyrate (JP19/USP)
  D04802 Phenol and zinc oxide liniment (JP19)
  D00472 Prednisolone (JP19/USP/INN)
  D03301 Prednisolone valerate acetate (JAN)
  D00980 Prednisolone acetate (JP19/USP/INN)
  D01357 Betamethasone valerate (JP19/USP)
  D04825 Lyapolate sodium (USAN)
  D01724 Alum, potassium (USP)
  D06972 Shiunkou
  D06689 Phellodendron bark (JP19)
  D06708 Apricot kernel (JP19)
  D08738 Rosskastanien extract
  D03069 Belladonna (USP)
  D06455 Capsicum tincture (JP19)
58 Ringworm drugs
  D01720 Amorolfine hydrochloride (JAN)
  D00024 Sulfur, precipitated (USP)
  D02159 Undecylenic acid (JAN/USP)
  D01124 Zinc undecylenate (JAN/USP)
  D01585 Exalamide (JAN/INN)
  D00881 Econazole nitrate (JAN/USP)
  D00885 Oxiconazole nitrate (JAN/USAN)
  D01381 Crotamiton (JAN/USP/INN)
  D00282 Clotrimazole (JP19/USP/INN)
  D00097 Salicylic acid (JP19/USP)
  D01364 Ciclopirox olamine (JAN/USP)
  D00886 Sulconazole nitrate (JAN/USP)
  D05288 Thianthol (JP19)
  D02219 Terbinafine hydrochloride (JP19/USP)
  D01556 Trimethylcetylammonium pentachlorophenate (JAN)
  D00381 Tolnaftate (JP19/USP/INN)
  D01620 Neticonazole hydrochloride (JAN)
  D04876 Hinokitiol
  D01775 Bifonazole (JP19/USAN/INN)
  D01094 Pyrrolnitrin (JP19/USAN/INN)
  D01093 Butenafine hydrochloride (JP19/USAN)
  D00882 Miconazole nitrate (JP19/USP)
  D09251 Hibiscus syriacus bark
  D01092 Lanoconazole (JP19/INN)
59 Skin emollient (incl. pus extrusion)
  D00097 Salicylic acid (JP19/USP)
  D00023 Urea (JP19/USP)
  D04799 Heparinoid (JAN)
  D06798 Coix seed (JP19)
60 Hair remedies (incl. hair growth, hair tonic, anti-dandruff, and antipruritic)
  D01953 Estradiol benzoate (JP19/USP)
  D09752 Carpronium chloride hydrate (JAN)
  D00418 Minoxidil (JAN/USP/INN)
  D00408 Methyltestosterone (JP19/USP/INN)
  D04876 Hinokitiol
61 Other agents for integumentary system
  D04705 Lithospermum root (JP19)
  D00075 Testosterone (JAN/USP)
  D00408 Methyltestosterone (JP19/USP/INN)
  D03311 Olive oil (JP19/NF)
91 Antivirals
  D00222 Acyclovir (USP)
  D06298 Vidarabine (JAN)

Agents for ophthalmologic use
62 General eye drops
  D02179 Pyridoxine hydrochloride (JP19/USP)
  D00193 Dexpanthenol (USP/INN)
  D00166 Cyanocobalamin (JP19/USP/INN)
  D02011 Flavin adenine dinucleotide sodium (JP19)
  D00164 Retinol palmitate (JP19)
  D01735 Tocopherol acetate (JP19)
  D04948 Potassium L-aspartate (JAN)
  D04952 Potassium aspartate and magnesium aspartate (JAN/USAN)
  D00047 Taurine (JP19/USP/INN)
  D00121 Allantoin (JAN/USP)
  D04078 Chondroitin sulfate sodium (JAN)
  D02706 Sodium gualenate hydrate (JAN)
  D02264 Dipotassium glycyrrhizinate (JAN)
  D01578 Pranoprofen (JP19/INN)
  D03332 Lysozyme hydrochloride (JP19)
  D00160 Aminocaproic acid (USP/INN)
  D01023 Tetrahydrozoline hydrochloride (JAN/USP)
  D00743 Naphazoline hydrochloride (JP19/USP)
  D01081 Zinc sulfate hydrate (JP19)
  D00998 Neostigmine methylsulfate (JP19/USP)
  D03293 Berberine sulfate hydrate (JAN)
63 Antibacterial eye drops
  D00447 Sulfamethoxazole (JP19/USP/INN)
  C17718 Sulfamethizole sodium
64 Allergy eye drops
  D03233 Acitazanolast hydrate (JAN)
  D00526 Cromolyn sodium (USP)
  D00665 Chlorpheniramine maleate (JP19/USP)
  D01332 Ketotifen fumarate (JP19/USAN)
  D00669 Diphenhydramine hydrochloride (JP19/USP)
  D02027 Tranilast (JP19/USAN/INN)
  D01088 Pemirolast potassium (JP19/USAN)
65 Artificial tear
  D02060 Potassium chloride (JP19/USP)
  D02056 Sodium chloride (JP19/USP)
  D04078 Chondroitin sulfate sodium (JAN)
  D04481 Hypromellose (JP19/USP/INN)
  D02295 Povidone (JP19/USP/INN)
  D06389 Dibasic sodium phosphate hydrate (JP19)
66 Contact lens solutions
  D04481 Hypromellose (JP19/USP/INN)
  D02320 Polyvinyl alcohol (USP)
67 Eyewash
  D02264 Dipotassium glycyrrhizinate (JAN)
  D00160 Aminocaproic acid (USP/INN)
  D00665 Chlorpheniramine maleate (JP19/USP)
  D03243 Sodium borate (JP19/NF)
  D01089 Boric acid (JP19/NF)
68 Other agents for ophthalmologic use

Agents for otolaryngologic use
69 Oral medicine for nasal inflammation
  D00668 Dexchlorpheniramine maleate (USP)
  D02109 dl-Methylephedrine hydrochloride (JP19)
  D01478 Ebastine (JP19/USAN/INN)
  D01713 Epinastine hydrochloride (JAN)
  D01143 Isothipendyl hydrochloride (JAN)
  D00485 Pseudoephedrine hydrochloride (USP)
  D02264 Dipotassium glycyrrhizinate (JAN)
  D00666 Clemastine fumarate (JP19/USP)
  D00665 Chlorpheniramine maleate (JP19/USP)
  D01332 Ketotifen fumarate (JP19/USAN)
  D01172 Diphenylpyraline hydrochloride (JAN)
  D00664 Cetirizine hydrochloride (JP19/USP)
  D01782 Triprolidine hydrochloride (USP)
  D00671 Fexofenadine hydrochloride (JP19/USP)
  D01088 Pemirolast potassium (JP19/USAN)
  ------ Belladonna total alkaloids
  D01336 Carbinoxamine maleate (JAN/USP)
  D01324 Mequitazine (JP19/INN)
  D01005 Isopropamide iodide (JAN/USP/INN)
  D03332 Lysozyme hydrochloride (JP19)
70 Nasal sprays for inflammation
  D01023 Tetrahydrozoline hydrochloride (JAN/USP)
  D01022 Oxymetazoline hydrochloride (JAN/USP)
  D00526 Cromolyn sodium (USP)
  D00665 Chlorpheniramine maleate (JP19/USP)
  D01332 Ketotifen fumarate (JP19/USAN)
  D00756 Tetrahydrozoline nitrate (JAN)
  D00743 Naphazoline hydrochloride (JP19/USP)
  D00689 Beclomethasone dipropionate (USP)
71 Ear drops
  D00033 Phenol (JP19/USP)
72 Other agents for otolaryngologic use
  D00552 Benzocaine (USP/INN)
  D00036 Niacinamide (USP)
  D06736 Rehmannia root (JP19)

Agents for dental and stomatological use
73 Stomatologic and laryngologic remedies (incl. toche without claims for cough and phlegm)
  D01345 Chlorhexidine hydrochloride (JP19/USP)
  D01062 Cetylpyridinium chloride (USP)
  D01575 Dequalinium chloride (JAN/INN)
  D04412 Compound iodine glycerin (JP19)
  D00863 Povidone-iodine (JP19/USP)
  D01046 Gentian violet (USP)
  D01016 Potassium iodide (JP19/USP)
  D00108 Iodine (JP19/USP)
  D06893 Cherry bark (JP19)
  D04335 Cherry bark extract
  D06811 Glycyrrhiza extract (JP19)
  D06703 Platycodon root (JP19)
  D06812 Platycodon fluidextract (JP19)
  D02706 Sodium gualenate hydrate (JAN)
  D02264 Dipotassium glycyrrhizinate (JAN)
  D01136 Tranexamic acid (JP19/USP/INN)
  D03332 Lysozyme hydrochloride (JP19)
74 Stomatitis remedies
  D02706 Sodium gualenate hydrate (JAN)
  D00983 Triamcinolone acetonide (JP19/USP)
  D00193 Dexpanthenol (USP/INN)
  D00472 Prednisolone (JP19/USP/INN)
  D04705 Lithospermum root (JP19)
75 Toothache and pyorrhea remedies
  D01345 Chlorhexidine hydrochloride (JP19/USP)
  D02220 Dibucaine hydrochloride (JP19/USP)
  D00033 Phenol (JP19/USP)
  D04117 Eugenol (USP)
  D03332 Lysozyme hydrochloride (JP19)
  D09212 German chamomile flower (Non-JPS)
  D06823 Clove oil (JP19/NF)
  D04876 Hinokitiol
  D03318 Wood creosote (JP19)
76 Other agents for dental and stomatological use
  D00943 Sodium fluoride (JAN/USP)

Stop smoking aid
77 Stop smoking aid
  D03365 Nicotine (USP)

Kampo preparations
78 Kampo formulas (210 formulas)
  D06915 Anchusan
  D09039 Ifuto
  D06916 Ireito
  D06917 Inchinkoto
  D06919 Unkeito
  D06920 Unseiin extract (JP19)
  D09042 Untanto
  D06922 Ogikenchuto
  D09051 Oren'akyoto
  D06924 Orengedokuto extract (JP19)
  D06925 Orento
  D06926 Otsujito extract (JP19)
  D09054 Kakkoshokisan
  D09055 Kakkon'oren'ogonto
  D06698 Kakkonto extract (JP19)
  D06928 Kakkontokasenkyushin'i extract (JP19)
  D09057 Kamiuntanto
  D06929 Kamikihito extract (JP19)
  D06700 Kamishoyosan extract (JP19)
  D09060 Kamiheiisan
  D09062 Kanzoshashinto
  D06930 Kanzoto
  D06931 Kambakutaisoto
  D09063 Kigikenchuto
  D06933 Kikyoto
  D06935 Kyukikyogaito
  D06936 Kyukichoketsuin
  D09065 Kyoseihatekigan
  D09068 Kufugedokusan
  D06938 Keigairengyoto
  D06940 Keishikakakkonto
  D06942 Keishikashakuyakudaioto
  D06943 Keishikashakuyakuto
  D06944 Keishikajutsubuto
  D06945 Keishikaryukotsuboreito
  D06946 Keishikaryojutsubuto
  D06947 Keishito
  D06948 Keishininjinto
  D06949 Keishibukuryogan extract (JP19)
  D06950 Keishibukuryogankayokuinin
  D09095 Keibohaidokusan
  D09098 Kojito
  D09100 Koshayoito
  D06954 Kososan
  D06955 Gokoto
  D09103 Goshitsusan
  D06956 Goshakusan
  D06957 Goshajinkigan extract (JP19)
  D06958 Goshuyuto extract (JP19)
  D09104 Gomotsugedokusan
  D06959 Gorinsan
  D06960 Goreisan extract (JP19)
  D06961 Saikanto
  D06962 Saikokaryukotsuboreito
  D06963 Saikokeishikankyoto extract (JP19)
  D06964 Saikokeishito extract (JP19)
  D06965 Saikoseikanto
  D06966 Saibokuto extract (JP19)
  D06729 Saireito extract (JP19)
  D06967 San'oshashinto
  D06968 Sansoninto
  D06969 Sammotsuogonto
  D06970 Jiinkokato
  D06971 Jiinshihoto
  D06972 Shiunkou
  D06973 Shigyakusan
  D06976 Shichimotsukokato
  D06977 Shimotsuto
  D06978 Shakanzoto
  D06979 Shakuyakukanzoto extract (JP19)
  D06981 Juzentaihoto extract (JP19)
  D06982 Jumihaidokuto
  D06983 Junchoto
  D09113 Shokyoshashinto
  D06984 Shokenchuto
  D06985 Shosaikoto extract (JP19)
  D06987 Shoseiryuto extract (JP19)
  D09120 Shoseiryutokasekko
  D06988 Shohangekabukuryoto
  D06989 Shofusan
  D09117 Shoyosan
  D09114 Jingyobofuto
  D06992 Shin'iseihaito extract (JP19)
  D06993 Jinsoin
  D06994 Shimpito
  D09094 Jinryobyakujutsusan
  D09091 Seijokentsuto
  D06996 Seijobofuto
  D06998 Seishinrenshiin
  D06999 Seihaito
  D09090 Sesshoin
  D07000 Senkyuchachosan
  D07001 Sokeikakketsuto
  D09087 Soshikokito
  D06757 Daiokanzoto extract (JP19)
  D07002 Daiobotampito
  D07003 Daikenchuto
  D07004 Daisaikoto extract (JP19)
  D09084 Chuoko
  D07011 Choijokito
  D07012 Chotosan extract (JP19)
  D07014 Choreito
  D07015 Choreitogoshimotsuto
  D07017 Tokakujokito extract (JP19)
  D07018 Tokiinshi
  D07019 Tokikenchuto
  D07020 Tokishigyakukagoshuyushokyoto
  D09081 Tokishigyakuto
  D07021 Tokishakuyakusan extract (JP19)
  D09079 Dokkatsukakkonto
  D09078 Dokkatsuto
  D07024 Nijutsuto
  D07025 Nichinto
  D07026 Nyoshinsan
  D07027 Ninjinto
  D07028 Ninjinyoeito
  D09077 Hainosan
  D09076 Hainoto
  D07030 Bakumondoto extract (JP19)
  D07031 Hachimijiogan extract (JP19)
  D09075 Hachimishoyosan
  D07032 Hangekobokuto extract (JP19)
  D07033 Hangeshashinto extract (JP19)
  D07034 Hangebyakujutsutemmato
  D09074 Byakkokakeishito
  D07035 Byakkokaninjinto extract (JP19)
  D09053 Bukuryotakushato
  D09049 Bunshoto
  D07039 Heiisan
  D07040 Boiogito extract (JP19)
  D07041 Bofutsushosan extract (JP19)
  D06789 Hochuekkito extract (JP19)
  D07042 Maoto extract (JP19)
  D07044 Makyokansekito
  D07045 Makyoyokukanto
  D07046 Mashiningan extract (JP19)
  D07048 Yokuininto
  D07049 Yokukansan extract (JP19)
  D07050 Yokukansankachimpihange extract (JP19)
  D07051 Rikkunshito extract (JP19)
  D07052 Rikkosan
  D07053 Ryutanshakanto
  D06802 Ryokeijutsukanto extract (JP19)
  D09040 Ryokeikansoto
  D07056 Rokumigan
79 Other Kampo preparations

Herbal preparations (not belonging to other categories)
80 Herbal preparations (not belonging to other categories)
  D10448 Dried wine grape leaf extracts
  D12024 Japanese yew
  D06696 Lindera root (JP19)
  D06701 Trichosanthes root (JP19)
  D06759 Alisma rhizome (JP19)
  D06778 Pinellia tuber (JP19)
  D06783 Poria sclerotium (JP19)
  D06784 Processed aconite root (JP19)
  D06785 Sinomenium stem (JP19)
  D09192 Chaenomeles fruit (Non-JPS)
  D06799 Longgu (JP19)

Agents for sanitation
81 Disinfectants
  D04745 Alkylpolyaminoethylglycine hydrochloride (JAN)
  D02414 Oxyquinoline sulfate (NF)
  D06417 Saponated cresol solution (JP19)
  D00858 Chlorhexidine gluconate (JP19/USP)
  D01727 Chlorinated lime (JP19)
  D03474 Ethylene oxide
  D01711 Sodium hypochlorite (JAN/USP)
  D08651 Troclosene sodium
  D05985 Symclosene (USAN/INN)
  D01494 Paraformaldehyde (JP19)
  D00857 Benzalkonium chloride (JP19/NF/INN)
  D00017 Formaldehyde (USP)
82 Pesticides
  D01511 d.d-T-Cyphenothrin (JAN)
  D01138 Benzyl benzoate (JP19/USP)
  D01889 Imiprothrin (JAN)
  D09202 Etofenprox (INN)
  C14328 1,2-Dichlorobenzene
  D07688 Chlorpyrifos (BAN)
  D02379 Diethyltoluamide (USP/INN)
  D03791 Dichlorvos (USAN/INN)
  D07856 Dimpylate (INN)
  D05659 Pyrethrum extract (USP)
  D00805 Metrifonate (USP/INN)
  C10994 Amdro
  D08455 Pyriproxyfen
  C14442 Fenitrothion
  D08357 Phenothrin (INN)
  D07950 Fenthion (BAN)
  D08437 Propetamphos (BAN)
  D08442 Propoxur (BAN)
  D05443 Permethrin (USAN/INN)
  C17532 Metoxadiazone
  D08200 Methoprene (INN)

Test kits for general use
83 Test kits for general use (sugar and protein in urine)
84 Test kits for general use (pregnancy test)
  ------ anti-hCG (human chorionic gonadotrophin) monoclonal antibody

Other (not belonging to any other category)
85 Other (not belonging to any other category)
  D01892 Icosapent ethyl (USAN)
  D02056 Sodium chloride (JP19/USP)
  D06465 Chlorophyllin copper complex sodium (USP)
  C17880 Cryptocyanin
      nglish translation by Kanehisa Laboratories

This hierarchy is Classification of Japanese OTC drugs.
KEGG BRITE hierarchy br08313
